Organism: Homo sapiens

Complexes listed under this subunit:
PPARA, [this subunit] [PDB; PDB:3sp6]

Subunit: PPARGC1B